Reaction: H2O + p-Nitrophenyl-alpha-L-rhamnopyranoside <-> L-Rhamnose + p-Nitrophenol (SABIO-RK)
MetaNetX Reaction: MNXR172969

Aspergillus terreus: alpha-L-rhamnosidase (EC 3.2.1.40).
  H2O + p-Nitrophenyl-alpha-L-rhamnopyranoside => L-Rhamnose + p-Nitrophenol; rate law Michaelis-Menten; recombinant; pH 6.5, 65 °C; Km(p-Nitrophenyl-alpha-L-rhamnopyranoside) 0.000476 ± 1e-05 M, kcat/Km(p-Nitrophenyl-alpha-L-rhamnopyranoside) 8.67e+05 M^-1 s^-1, kcat 412 ± 9.8 s^-1
Also curated for: Aspergillus terreus EC 3.2.1.40 alpha-L-rhamnosidase (PMID 29605638).